Integrated signaling pathway network in tooth development
Integrated Genetic Networks and Epigenetic Regulation inTooth Development and Maturation. Dong-Joon Lee, et al. Cells. 2026 Apr;15(7). PMC13072173, F2

Integrated signaling pathway network in tooth development. Schematic overview illustrating the four major signaling pathways and their crosstalk during epithelial–mesenchymal interactions in odontogenesis: Wnt/β-catenin, bone morphogenetic protein (BMP), fibroblast growth factor (FGF), and Sonic hedgehog (Shh). The diagram is divided into epithelial (left, orange background) and mesenchymal (right, blue background) compartments, with the nucleus (gray) depicted centrally. Wnt pathway (orange circle icons): Wnt ligands bind to Frizzled receptors and low-density lipoprotein receptor-related protein 5/6 (LRP5/6) co-receptors, inhibiting glycogen synthase kinase 3β (GSK-3β)-mediated β-catenin phosphorylation, leading to nuclear translocation and transcriptional activation via T-cell factor/lymphoid enhancer factor (TCF/LEF) family transcription factors (e.g., LEF1). BMP pathway (blue triangle icons): BMP2/4 ligands bind to BMP receptors (BMPRs), leading to SMAD1/5/8 phosphorylation and complex formation with SMAD4, allowing nuclear translocation and target gene regulation. FGF pathway (blue square icons): FGF8/10 ligands bind to FGF receptors (FGFRs) and activate the phosphoinositide 3-kinase (PI3K)/AKT and mitogen-activated protein kinase (MAPK)/extracellular signal-regulated kinase (ERK) cascades. Shh pathway (red star icons): Shh binds to Patched 1 (PTCH1), relieving inhibition of Smoothened (Smo) and allowing GLI2/3 transcription factor activation; GLI1 functions as a transcriptional target of the pathway while GLI2/3 serve as the primary signal transducers. In the mesenchyme, key transcription factors (PAX9, MSX1, and DLX; hexagonal icons) integrate these signaling inputs. The Shh–Sostdc1–Wnt/BMP inhibitory feedback connection is mediated by sclerostin domain-containing protein 1 (Sostdc1), which is expressed in the epithelium. Arrows indicate activation; flat-ended lines indicate inhibition; solid lines indicate translocation to the nucleus; and dashed lines indicate secondary branches or feedback loops

Candidate Homo sapiens genes, from OCR of the figure and alias matching: FGF8, FGF10, SOSTDC1, SMAD1, SMAD3, SMAD5, SMAD4, CTNNB1, PTCH1, SMO, GLI1, GLI2, PAX9, MSX1
